Text mining of the figure suggests these Homo sapiens genes: NPR1, NPR3

Caption: Arabidopsis thaliana salicylic acid network map. The salicylic acid defence network is initiated with the induction of genes involved in hormone biosynthesis (blue boxes). Once salicylic acid has been produced, genes involved in the modification of salicylic acid (orange boxes) alter hormone structure. The production of metabolically active salicylic acid induces the expression of early (green boxes) and late (purple boxes) responsive genes. Regulatory genes (red boxes) modify the activity of genes involved at each stage of the signaling cascade. The intracellular location of the components of the signaling pathway are indicated by the bold text. Connections between genes are indicated by arrows whereby black arrow indicate positive interactions (upregulation) and red arrows indicate negative interactions (downregulation). While additional members of the pathway are known, only genes mentioned in this review are included in the network map.
Paper: Comparison of the pathway structures influencing the temporal response of salicylate and jasmonate defence hormones in Arabidopsis thaliana. Erin A. Stroud, et al. Front Plant Sci. 2022;13:952301. PMC9504473, F1
Pathway figure: Comparison of the pathway structures influencing the temporal response of salicylate and jasmonate defence hormones in Arabidopsis thaliana
